A KEGG ortholog group

Diseases:
Familial advanced sleep phase syndrome (H00688)

Functional classification:
KEGG Orthology (KO) > Brite Hierarchies > Protein families: genetic information processing > Chromosome and associated proteins
KEGG Orthology (KO) > Brite Hierarchies > Protein families: genetic information processing > DNA repair and recombination proteins
Chromosome and associated proteins > Eukaryotic type > Sister chromatid cohesion proteins > Fork protection complex
DNA repair and recombination proteins > Eukaryotic type > Check point factors > FPC (fork protection complex)

The ortholog described above: replication fork protection complex subunit TIMELESS/Tof1/Swi1
KEGG ortholog K10997
Symbol: TIMELESS, TOF1, SWI1

Genes in model organisms:
Homo sapiens (human): TIMELESS
Mus musculus (house mouse): Timeless
Drosophila melanogaster (fruit fly): Dmel_CG7855
Caenorhabditis elegans (nematode): tim-1
Saccharomyces cerevisiae (budding yeast): TOF1
Arabidopsis thaliana (thale cress): ATIM
Rattus norvegicus (rat): Timeless
Danio rerio (zebrafish): timeless
Schizosaccharomyces pombe (fission yeast): swi1
Oryza sativa japonica (Japanese rice): 4338095

References:
Gotter AL et al. A time-less function for mouse timeless. Nat Neurosci 3:755-6 (2000) doi:10.1038/77653
Benna C et al. A second timeless gene in Drosophila shares greater sequence similarity with mammalian tim. Curr Biol 10:R512-3 (2000) doi:10.1016/S0960-9822(00)00594-7
Unsal-Kacmaz K et al. The human Tim/Tipin complex coordinates an Intra-S checkpoint response to UV that slows replication fork displacement. Mol Cell Biol 27:3131-42 (2007) doi:10.1128/MCB.02190-06
Redon C et al. Genetic analysis of Saccharomyces cerevisiae H2A serine 129 mutant suggests a functional relationship between H2A and the sister-chromatid cohesion partners Csm3-Tof1 for the repair of topoisomerase I-induced DNA damage. Genetics 172:67-76 (2006) doi:10.1534/genetics.105.046128
Noguchi E et al. Swi1 and Swi3 are components of a replication fork protection complex in fission yeast. Mol Cell Biol 24:8342-55 (2004) doi:10.1128/MCB.24.19.8342-8355.2004
